3-O-{beta-D-GlcA-(1->[3)-alpha-D-Xyl-(1->3)-beta-D-GlcA-(1->](n)-4)-beta-D-Xyl-(1->4)-Rib-ol-P-Rib-ol-P-3-beta-D-GalNAc-(1->3)-beta-D-GlcNAc-(1->4)-O-6-P-alpha-D-Man}-L-Thr-[protein] + UDP-alpha-D-xylose = 3-O-{(1->[3)-alpha-D-Xyl-(1->3)-beta-D-GlcA-(1->](n+1)-4)-beta-D-Xyl-(1->4)-Rib-ol-P-Rib-ol-P-3-beta-D-GalNAc-(1->3)-beta-D-GlcNAc-(1->4)-O-6-P-alpha-D-Man}-L-Thr-[protein] + UDP + H(+)
Rhea reaction RHEA:68368

Left side:
- 3-O-{beta-D-GlcA-(1->[3)-alpha-D-Xyl-(1->3)-beta-D-GlcA-(1->](n)-4)-beta-D-Xyl-(1->4)-Rib-ol-P-Rib-ol-P-3-beta-D-GalNAc-(1->3)-beta-D-GlcNAc-(1->4)-O-6-P-alpha-D-Man}-L-Thr-[protein]: POLYMER:17486; formula C47H77N3O44P3(C11H15O10)n, charge (-5)(-1)n; polymer of CHEBI:177355
- UDP-alpha-D-xylose [UDP-α-D-xylose(2−)]: CHEBI:57632; formula C14H20N2O16P2, charge -2; SMILES O=c1ccn([C@@H]2O[C@H](COP(=O)([O-])OP(=O)([O-])O[C@H]3OC[C@@H](O)[C@H](O)[C@H]3O)[C@@H](O)[C@H]2O)c(=O)[nH]1
Right side:
- 3-O-{(1->[3)-alpha-D-Xyl-(1->3)-beta-D-GlcA-(1->](n+1)-4)-beta-D-Xyl-(1->4)-Rib-ol-P-Rib-ol-P-3-beta-D-GalNAc-(1->3)-beta-D-GlcNAc-(1->4)-O-6-P-alpha-D-Man}-L-Thr-[protein]: POLYMER:17485; formula C41H70N3O38P3(C11H15O10)n+1, charge (-4)(-1)n+1; polymer of CHEBI:177354
- UDP [UDP(3−)]: CHEBI:58223; formula C9H11N2O12P2, charge -3; SMILES O=c1ccn([C@@H]2O[C@H](COP(=O)([O-])OP(=O)([O-])[O-])[C@@H](O)[C@H]2O)c(=O)[nH]1
- H(+) [hydron]: CHEBI:15378; formula H, charge 1; SMILES [H+]
Status: approved, chemically balanced.
Cross-references: MetaCyc RXN-19406

Enzymes curated in Swiss-Prot (11 proteins, 6 organisms):
- Homo sapiens (Human): LARGE1, Xylosyl- and glucuronyltransferase LARGE1 (O95461; physiological direction left-to-right; experimental; PMID:22223806, PMID:25279697, PMID:25279699); LARGE2, Xylosyl- and glucuronyltransferase LARGE2 (Q8N3Y3; physiological direction left-to-right; by similarity)
- Mus musculus (Mouse): Large2, Xylosyl- and glucuronyltransferase LARGE2 (Q5XPT3; physiological direction left-to-right; experimental; PMID:23125099, PMID:23135544); Large1, Xylosyl- and glucuronyltransferase LARGE1 (Q9Z1M7; physiological direction left-to-right; by similarity)
- Danio rerio (Zebrafish) (Brachydanio rerio): large2, Xylosyl- and glucuronyltransferase LARGE2s (Q66PG1; physiological direction left-to-right; by similarity); large1, Xylosyl- and glucuronyltransferase LARGE1 (Q66PG2; physiological direction left-to-right; by similarity)
- Gallus gallus (Chicken): LARGE1, Xylosyl- and glucuronyltransferase LARGE1 (Q66PG3; physiological direction left-to-right; by similarity); LARGE2, Xylosyl- and glucuronyltransferase LARGE2s (Q66PG4; physiological direction left-to-right; by similarity)
- Rattus norvegicus (Rat): Large2, Xylosyl- and glucuronyltransferase LARGE2 (Q6P7A1; physiological direction left-to-right; by similarity)
- Xenopus laevis (African clawed frog): large2-b, Xylosyl- and glucuronyltransferase LARGE2s (Q32NJ7; physiological direction left-to-right; by similarity); large2-a, Xylosyl- and glucuronyltransferase LARGE2s (Q6PA90; physiological direction left-to-right; by similarity)

Literature: PMID:23125099, PMID:22223806
